Pathway figure: Endothelial Mechanosignaling: Does One Sensor Fit All?
Paper: Endothelial Mechanosignaling: Does One Sensor Fit All?. Chris Givens, et al. Antioxid Redox Signal. 2016 Sep 1;25(7):373-388. PMC5011625, F5
Possible Homo sapiens genes, matched automatically to the figure's text: ICAM1, VCAM1, RHOA, CDH5, TIAM1, RAC1

Caption: The junctional mechanosensory complex regulates cytoskeletal stiffening and inflammatory signaling in response to force. Force on PECAM-1 activates PI3K, which is required for downstream activation of integrins. ECM-dependent integrin activation occurs, with FN bound integrins positively regulating cellular stiffness through GEF-H1/LARG-RhoA signaling. CL bound integrins have the opposite affect; cellular stiffness is negatively regulated downstream of CL-bound integrins through a PKA-phospho-RhoA pathway. In addition, Rac1 is activated downstream of force on PECAM-1, which leads to increased inflamatory ROS production. In addition, shear stress activates FN-bound integrins, leading to NF-κB activation, ICAM-1 and VCAM-1 expression, and an increase in moncyte adhesion to “activated” ECs. CL, collagen; FN, fibronectin; PI3K, phosphoinositide 3-kinase; PKA, protein kinase A. To see this illustration in color, the reader is referred to the web version of this article at www.liebertpub.com/ars
